Caption: Degradation pathway of γ-HCH in UT26. Compounds: 1, γ-HCH; 2, γ-pentachlorocyclohexene; 3, 1,3,4,6-tetrachloro-1,4-cyclohexadiene; 4, 1,2,4-trichlorobenzene; 5, 2,4,5-trichloro-2,5-cyclohexadiene-1-ol; 6, 2,5-dichlorophenol; 7, 2,5-dichloro-2,5-cyclohexadiene-1,4-diol; 8, 2,5-dichlorohydroquinone; 9, chlorohydroquinone; 10, acylchloride; 11, hydroquinone; 12, γ-hydroxymuconic semialdehyde; 13, maleylacetate; 14, β-ketoadipate; 15, 3-oxoadipyl-CoA; 16, succinyl-CoA; 17, acetyl-CoA. TCA, citrate/tricarboxylic acid cycle. Note that the compounds 4 and 6 are dead-end products. Spontaneous and non-enzymatic reaction is indicated by grey arrows. The reaction marked with ‘?’ has not been identified. Compounds in parentheses have not been directly detected.
Paper: Comparison of the complete genome sequences of four γ-hexachlorocyclohexane-degrading bacterial strains: insights into the evolution of bacteria able to degrade a recalcitrant man-made pesticide. Michiro Tabata, et al. DNA Res. 2016 Dec;23(6):581-599. PMC5144681, F1
Pathway figure: Degradation pathway of Gamma-HCH in UT26
